Pathway figure: Discovery of Intermediary Genes between Pathways Using Sparse Regression
Paper: Discovery of Intermediary Genes between Pathways Using Sparse Regression. Kuo-ching Liang, et al. PLoS One. 2015;10(9):e0137222. PMC4562633, F3
Candidate Homo sapiens genes, from OCR of the figure and alias matching: FAM111A, RAB11FIP1, RAB8B, JAK2, SMG8, XCR1, MAPK8, SERPINB2, PTGS2, ADORA2B, PLEK, AKAP13, GPR85, EIF2B2, RELB, MAP2K3, 100187907, CCL3, ETF1, RAB10, GOLPH3, ABHD17C, MTMR12, ICAM1, NPPC, STX11, RAB35, EIF4E, PIK3R6, ROCR, ESD, SPOPL, OAS3, SLAMF6, TAPBP, HEBP1, EME2, PSME2, PSMB9, PSMB8, PSMB4, AP3B1, NOD1, MIR582, MIR718, IRAK1, CDK5RAP3, GDF15

Caption: Red nodes: TLR signaling pathway genes. Blue nodes: Antigen processing and presentation genes. Green nodes: Shared neighbor genes.
